PDR3 regulon (part 2 of 6)
Saccharomyces cerevisiae S288c, YEASTRACT+

Systematic name: YBL005W
Product: drug-responsive transcription factor PDR3
Targets: 6304 genes: 60 with DNA binding evidence, 6301 with expression evidence, 57 with both
Sign: positive means that the factor raises the gene's expression

HAP3, APN2, RRN6, YBL012C, HTA2, HTB2, RER2, RCR1, DSF2, FLR1, HHF1, IPP1, GRX7, MNN2, GAL10, CHS3, SCO2, YBR027C, CDS1, RKM3, YBR032W, HMT1, CSG2, FIG1, CST26,
QDR3, TCM62, FMP23, RPS11B, YBR051W, YBR053C, PRP6, AKL1, ORC2, ECM2, NRG2, TIP1, YBR071W, PFF1, RPG1, TEC1, MIS1, AAC3, IST2, RFC5, POL30, DPB11, SIP4, ARG3, EXO70,
SCP160, ARG2, YJL068C, MPM1, YHC3, BIT61, PEP8, TDH1, IRC8, MTR4, AIM22, NSP1, LOH1, KAR2, HCA4, BET4, YLL017W, FDH2, YCL074W, YCL075W, YDR210C-C, YDR365W-B, LYS20, YER160C, YER053C-A,
YER138C, YFL002W-A, YGR161C-D, YGR109W-B, YGR109W-A, YJR028W, YLR157C-A, YML039W, YNL284C-B, YOR142W-B, YOR343W-B, YPL257W-A, YPL257W-B, YPR158C-D, YPL060C-A, YPR158C-C, YBL005W-A, YBL101W-B, YDR210C-D, YDR261C-D, YHR214C-B, YHR214C-C, YJR029W, YMR046C, YMR051C,
YPR158W-B, YIL082W, YKR035C, YLL044W, YLR434C

Microarray analysis - WT vs TF Deletion (indirect evidence; Salin 2008, PMID 18627600). Strain BY4742. Condition: Grown in YPD medium at 30 ºC to and A600 of 0.5. Sodium selenite (1 mM) treatment for 40 min. Transcription factor gene deletion. Genes positively regulated (2856):
PAU8, YAL065C, FLO9, NHP6B, YBR096W, VPS15, YBR099C, SIF2, VID24, SND3, IML3, CMD1, YSA1, YBR113W, LYS2, TKL2, TEF2, CBP6, MRPL36, PTC4, TPS1, VMA2, ATG14, SHE3, HSL7,
YBR134W, YBR137W, ATG42, YBR144C, YSW1, ARA1, TBS1, APD1, SPP381, IFA38, YSY6, TYR1, PEX32, SEC66, UMP1, YBR174C, SWD3, YBR178W, YPC1, RPS9B, YBR190W, RPL21A, YBR191W-A, MED8, AIM4,
MSI1, TAF5, KTR4, DER1, MCM7, COS111, FTH1, ERV15, AME1, HPC2, YBP1, ATG12, PDB1, PCS60, TDP1, YBR226C, OM14, YBR232C, DAD3, ABD1, THI2, VVS1, YBR242W, ALG7, HIS7,
ARO4, SPO23, MRPS5, TRS20, RIB5, POP4, SHG1, YBR259W, MIC12, SLM6, MRPL37, SDH8, BIT2, UBX7, CHK1, PPS1, YBR277C, PAF1, SAF1, YBR284W, HAB1, YBR287W, SNF5, CTP1, SUL1,
PCA1, PHO89, MAL33, YBR300C, PAU24, HMLALPHA2, YCL065W, CHA1, VAC17, MIC10, PRD1, KAR4, PBN1, SPS22, EMC1, MGR1, PDI1, YCL042W, GLK1, GID7, ATG22, GRX1, MXR2, HIS4, BIK1,
FUS1, FRM2, KCC4, BUD3, ILV6, STP22, PGS1, RER1, YCL001W-B, YCP4, CIT2, DFP3, SAT4, ADP1, PGK1, CWH43, MAK32, HTL1, HSP30, YCR023C, PMP1, RHB1, FEN2, RPS14A, RRP43,
PHO87, YCR038W-A, YCR041W, YCR049C, RSC6, THR4, PWP2, YCR064C, BUD31, RAD18, ATG15, IMG2, SSK22, ERS1, PTC6, SRB8, AHC2, KIN82, EMA35, YCR102C, YCR102W-A, YDL247W-A, HXT15, THI13, YDL240C-A,
AIM6, PHO13, YPD1, GYP7, PTP1, WHI4, HBT1, FMP45, CDC13, RRI1, NOP6, YDL211C, NHP2, HEM3, RTN2, GGC1, ASF2, YDL196W, SNF3, ARF1, PPH22, VMA1, MRX19, AIT1, YDL177C,
GLT1, UGA3, SFA1, FAP7, CDC36, CDC9, ENT1, YDL159W-A, STE7, DMO2, CMR1, CLB3, ATG9, NOP14, RPN5, LDB17, RPO21, SCM3, RGT2, ARF2, PPH21, VCX1, CDC48, SNA4, UBP1,
YFH1, YDL118W, NUP84, TMA17, YDL109C, KIN28, MSS2, PHO2, QRI7, DUN1, GET3, BUG1, RPN6, SRP14, YDL085C-A, NDE2, MDH3, VAM6, RXT3, RPL31A, BRE1, BDF2, CBS1, YDL068W, IDP1,
UBC9, USO1, PSA1, PBP4, YDL050C, KNH1, SIT4, NPC2, MRP10, MTF2, PRP11, YDL041W, YDL038C, GPR1, SLM3, YDL032W, ARP2, MRX9, YDL023C, RPN4, YDL012C, APC11, RPT2, PTC1, MED2,
NHP10, RMD1, NTH1, YRB1, MAF1, SOK1, YDR010C, SNQ2, PSF1, RAD61, YDR015C, DAD1, KCS1, FAL1, ATG31, LYS14, CPP3, ARO3, KRS1, ENA5, ENA1, RSM10, NRG1, HEM13, BAP3,
DET1, DBF4, CDC34, UBC5, YDR061W, RRG1, OCA6, DOS2, DOA4, IPT1, SNF11, TPS2, SHU2, PET100, RRP8, TVP23, SSS1, VTC5, ILT1, DNF2, YDR094W, BMH2, ARP10, TRS85, ALT2,
PDS1, MRX14, TMA64, TRM1, DPB4, YDR124W, SWF1, YDR131C, YDR133C, CCW22, VPS61, DOP1, PEX7, KGD2, CTH1, GIR2, YDR154C, RPA14, HOM2, TAF10, STB3, HMO1, UBC1, NVJ3, CDC1,
CCT6, SLY1, HST4, NUP42, MSS116, REF2, CAB5, RKM2, YDR199W, VPS64, RAV2, EBS1, MSS4, TCP1, UPC2, AHA1, ADR1, RAD9, YDR220C, YDR222W, CRF1, HTB1, FMN1, MRPL7, SEC26,
SNU56, BUD26, PEX5, TRS23, VHS1, YDR248C, PAM1, BTT1, CTA1, RKM4, AKR1, PEX10, HEL2, CIA1, MSW1, CCC2, YDR271C, GLO2, TLD1, PMP3, RNH202, RRP45, MRX10, MGP12, INM2,
NSE3, RTT103, HRQ1, SRP101, HDA2, MHR1, PRO1, CPR5, HNT2, SRB7, GIC2, MCM21, SWA2, MRPL35, TIM11, PEP7, SKP1, UBX5, IRC3, MSN5, YDR338C, YDR341C, HXT7, HXT6, HXT3,
YPS7, TRR1, YDR355C, CNL1, GGA1, CDC40, XRS2, DXO1, CTS2, VPS74, PHO92, BCS1, ARH1, LSM6, SDH6, ARO10, COI1, NKP1, EFT2, CIN10, IAT4, SPT3, SHE9, RPT3, YDR396W,
YDR401W, MRP20, DFM1, RAD30, HKR1, ARO80, CAD1, BNA7, CYM1, YDR431W, NPL3, GPI17, PPM1, PPZ2, LRS4, YDR444W, YDR445C, RPS17B, ADA2, PPN1, TSA2, GUK1, NHX1, TOM1, MFA1,
MRPL28, PKH3, YDR467C, TLG1, RPL27B, TRS31, PRP3, JIP4, SNF1, PEX29, DIG2, PHO8, KRE2, VPS52, PKH1, MZM1, ITR1, PSP1, GIN4, GNP1, YDR509W, EMI1, YDR514C, EMI2, URC2,
YDR521W, SNA2, APA2, YDR535C, IRC4, PAU10, YDR544C, YEL075W-A, YEL074W, YEL073C, DLD3, DSF1, YEL067C, HPA3, SIT1, AVT2, CAN1, NPR2, CIN8, PRB1, HAT2, AFG1, VMA8, PAU2, GLY1,
IES6, GDA1, CYC7, UTR4, RAD23, UTR5, HYP2, MTC7, SPF1, BUD16, YEL028W, YEL025C, YEL023C, GEA2, TIM9, EAF5, PMP2, GTT3, NPP2, GLC3, GCN4, MIT1, YEA4, WBP1, MNN1,
PMI40, NUG1, SEC3, NTF2, YER010C, TIR1, PRP22, FAA2, BIM1, AFG3, SPC25, ISC1, SBH2, RPN3, SRB4, YAT2, GCD11, CHO1, MIG3, SMB1, CHZ1, YPT31, ZRG8, EDC2, PHM8,
GLN3, YEN1, MEI4, CAJ1, ISD11, TPA1, HOM3, PIC2, HIS1, FCY2, PET117, PCL6, FCY22, CEM1, GPP2, THO1, RRT13, YER066C-A, RGI1, GET2, LDM1, ILV1, AIM10, YER091C-A, IES5,
TSC11, AIM11, PUP3, SHC1, YER097W, UBC6, AST2, SSA4, LSM4, SPR6, SLX8, SHO1, AVT6, YER119C-A, SCS2, VFA1, COM2, GDI1, RTR1, COX15, MAG1, DDI1, SCC4, PEA2, YER152C,
PET122, BUR6, RAD4, GCG1, CHD1, BCK2, ADK2, BRR2, RAD24, GRX4, TMT1, BMH1, PDA1, DMC1, ISC10, YER187W, YER188W, YER189W, YFL068W, YFL067W, YFL066C, SNO3, AAD16, AGP3, AQY3,
YFL051C, ALR2, EMP47, FMP32, OTU1, LAM5, FET5, RPO41, RPL22B, MIL1, YFL032W, AGX1, CAF16, GYP8, GAT1, GNA1, MDJ1, HSP12, YFL012W-A, IES1, WWM1, CDC4, SEC4, SPB4, DEG1,
NIC96, RPN11, YFR006W, FAR7, GCN20, DCV1, YFR012W-A, IOC3, CMK1, IGD1, YFR018C, FAB1, ROG3, LSB3, HIS2, ULI1, ECO1, CDC14, YFR035C, CDC26, OSW7, ERJ5, IRC6, DUG1, MRX20,
RMD8, PRE4, RET2, HXK1, YFR054C, IRC7, COS12, YGL262W, YGL260W, MNT2, ADH4, RTG2, RMR1, ZIP2, PDE1, RAI1, TAD1, DOC1, YGL239C, HAP2, SEC15, TAN1, EMC4, SHE10, OST5,
MTC3, COG1, EDC1, NIF3, YGL218W, CLG1, YGL214W, MIG2, SIP2, POX1, KEX1, ARO8, MCM6, RPS26A, YGL188C, YGL185C, STR3, MND1, YGL182C, TOS3, MPT5, YGL177W, YGL176C, XRN1, SPO74,
HUR1, CUP2, RAD54, AIM14, YGL159W, ARI1, AMS1, CDC43, PEX14, YGL152C, NUT1, INO80, ARO2, RPL9A, TIP20, ROG1, HUL5, YGL138C, RPL1B, PCL10, ITC1, CWC23, SCS3, MET13, GPG1,
PRP43, COQ8, YGL118C, SNF4, YGL114W, TAF6, CUE3, USE1, TOS8, VPS45, PAN2, LIF1, YGL088W, MAD1, SCY1, MIY3, MPC1, KXD1, MPS2, YGL074C, AFT1, YGL069C, MNP1, SGF73, PYC1,
PKP2, GEP7, ERV14, YGL052W, MST27, TYW3, RIM8, YGL041C, HEM2, PNC1, VIR1, YGL034C, HOP2, AGA2, RPL24A, TRP5, PIB2, ALK1, GET1, CKB1, ATE1, PDR1, ERG4, SCL1, MPO1,
BRP1, PMC1, COG7, RPN14, ERP6, ERG26, TFG2, PRP18, ECT1, STF2, SEC9, MSB2, EAT1, YGR018C, DPC29, YGR025W, YGR026W, MSP1, GSC2, YGR035C, CAX4, YGR039W, KSS1, MTE1, NQM1,
UFD1, YGR050C, YGR051C, MCO32, MUP1, LST7, PEF1, SPR3, ERG25, COX18, YGR064W, VHT1, GID10, ENV11, PEX8, YGR079W, SLX9, GCD2, MRP13, RPL11B, PIL1, PDC6, CTT1, NNF2, DBF2,
DRN1, RRP46, VMA21, VOA1, SHY1, YGR114C, YGR115C, SPT6, YGR117C, COG2, YGR122W, YGR122C-A, YGR126W, SYF2, YGR130C, FHN1, PHB1, PEX4, LSB1, VPS62, BTN2, SKN1, THI4, NAT2, CCM1,
RSR1, CYS4, RTS3, MRPS35, PUS6, PSD2, MSM1, RBG2, CBP4, YGR176W, ATF2, PBP1, RNR4, TIM13, YGR182C, YGR190C, TDH3, PDX1, XKS1, PMT6, YGR201C, PCT1, YCH1, TDA10, MVB12,
CIR1, SER2, TRX2, YGR210C, RTA1, GPI1, CCH1, CRM1, MRPL9, YGR226C, DIE2, YGR228W, BNS1, SPG1, YGR237C, YAP1802, LSC2, CPD1, RIE1, GCN5, COQ6, RAD2, TNA1, SAY1, YGR266W,
FOL2, HUA1, YGR272C, YGR273C, TAF1, RTT102, CWC22, ERV29, BIO2, MAL13, MAL11, MAL12, PAU12, COS6, YRF1-3, YHL049C, ARN2, PXP3, DFP4, ECM34, YHL042W, ARN1, MUP3, VMR1, GUT1,
GOS1, ECM29, WSC4, RIM101, SNF6, RIM4, SPO11, AIM17, DUR3, YLF2, YHL012W, YAP3, YHL008C, SHU1, OSH7, QCR10, LEU5, TCD1, NEM1, GPA1, TIM10, STP2, ERG11, SOD2, DIA4,
VPS29, YSC84, YSC83, ARG4, ECM12, MAS2, VMA16, DAP2, YHI9, SLT2, YHR033W, PIH1, NCP1, DOG2, DOG1, YHK8, SMF2, COX6, CUP1-1, RSC30, CPR2, PAN5, TRM5, PCL5, NOP10,
OSH3, PTC7, NMD2, YHR078W, LAM4, SAM35, STE12, RTC3, GAR1, MSR1, AHT1, YHR095W, HXT5, SFB3, TRA1, GEP4, BIG1, KIC1, TRR2, CDC12, GGA2, ERP5, UBA4, BZZ1, DMA1,
ORC6, LSM12, YHR125W, YHS7, ECM14, ARO9, YHR138C, SPS100, YHR139C-A, YHR140W, CHS7, MRPL6, PEX28, LAM1, LIN1, REC104, KEL1, PRP8, CDC23, THP2, MTG2, ATG7, CTR2, FMO1, ROF1,
STB5, OYE2, RGD3, SSP1, PFS1, KOG1, GPI16, PTH1, ERG9, LNP1, UTP9, AIM18, AIM46, MNL1, SCH9, SET5, CRG1, YHR210C, FLO5, YHR213W, YHR214W-A, YHR217C, YHR218W, YHR219W, YIL177C,
PAU14, YIL175W, YIL174W, IMA3, YIL168W, SDL1, POT1, COA1, UBP7, GUT2, RRD1, VPR1, SLN1, ATG32, NDC80, SSL2, CCT2, AXL2, REV7, VHS2, CSM2, TAO3, MET18, KGD1, POG1,
QDR1, RHO3, PRM5, HIS5, NUP159, SDP1, HOS4, YIL108W, PFK26, MOB1, SHQ1, YIL102C, XBP1, YIL100W, FMC1, BMT5, PRK1, AIM19, AIR1, SEC28, RPN2, SER33, SPO22, HOP1, MAM33,
SEC6, RNR3, YRB2, ARC15, YIL060W, YIL059C, RGI2, VHR1, GPP1, MMF1, PCL7, NEO1, PIG2, AGE2, TED1, CST6, BCY1, YIL032C, ULP2, EMA17, YIL028W, TIM44, RPB3, RPL2B, VID28,
BAR1, DOT5, EPS1, INP51, PAN1, MSL1, DSN1, SQT1, GAT4, VLD1, MET28, YIR020W-A, MRS1, SEC11, DAL81, MND2, DAL2, DAL3, LYS1, NRE1, IRC24, HYR1, YPS6, PAU15, YIR042C,
YIR043C, YJL225C, VTH2, HXT9, YJL218W, IMA5, HXT8, YJL213W, OPT1, NCE101, RCY1, YJL202C, SOP4, RPS14B, RPS22A, MNN5, ATP12, ATG27, RPL17B, SWI3, YJL175W, KRE9, RFA3, YJL169W, HAL5,
TPK1, YJL163C, HSP150, YJL156W-A, SSY5, VPS35, INO1, DAS1, RPA34, SMT1, SFH5, ROQ1, TIM17, YAK1, GLG2, LCB3, YJL132W, YJL127W-A, SPT10, NIT2, YJL120W, ASF1, MDV1, CCT7, YJL107C,
IME2, PAM16, GSM1, GSH1, PHS1, BCK1, RRN7, APS3, BBC1, YJL015C, CCT3, MAD3, RPC17, NOP9, YJL009W, YJL007C, CTK2, SYS1, AVT1, APL1, MHO1, SPC1, CAL4, PEX39, GPI14,
YJR015W, ILV3, ESS1, YJR018W, RBH2, GEA1, RAV1, MLO127, GEF1, VPS55, TAH11, ANB1, UTR1, ISY1, OSM1, RAD7, CDC8, APS2, NTA1, RPA12, CCT5, ARP3, TOR1, NPA3, OPI3,
HOC1, EAF6, YJR084W, TMH11, EMC2, BIR1, FIP1, YJR096W, AIM25, VPS25, ADO1, ECM27, CPA2, YMR1, NNF1, YJR114W, YJR115W, DMO1, ATP2, YJR124C, ENT3, EFM3, MNS1, NMD5, TIM8,
MET5, IML1, HIR3, IPA1, YJR142W, PMT4, MGM101, RPS4A, YJR146W, HMS2, BAT2, YJR149W, DAN4, DAL5, YJR154W, AAD10, THI11, YJR157W, SOR1, COS5, YKL225W, PAU16, COS9, SRY1, DOA1,
TRP3, UBA1, CBT1, ADD66, LOS1, TOR2, PTK1, PEX1, MIA40, MST1, CNB1, HYM1, FAT3, MTR2, SPE1, COY1, STE3, LST4, ZRT3, TPO5, SNU114, NNK1, PIR3, YKL162C-A, YKL162C,
ELF1, YKL153W, AVT3, RPT1, MRP8, CTK1, MRPL31, YKL136W, APL2, OCT1, RMA1, YKL131W, MYO3, PMU1, YPK1, SSH4, YKL123W, SRP21, DGR2, YKL118W, SBA1, PRR1, YKL115C, RAD27, SEG2,
APE1, YPF1, MTC2, CWP1, YJU2, YJU3, MBR1, BUD2, YKL091C, CUE2, MIF2, CYT2, SRX1, MDH1, HOT13, YKL083W, MUD2, STB6, OSI1, YKL069W, NUP100, MNR2, MPE1, NUP120, OAR1,
DEF1, ASK1, SFK1, DCW1, PRI2, PTM1, RGT1, AIM26, YKL036C, UGP1, TUL1, YKL033W-A, TTI1, IXR1, YKL030W, TFA1, TCD2, GPX1, PAN3, PUT3, ARC19, MRT4, LAC1, SFT1, BYE1,
MRP17, MET14, VPS1, PAP1, ECM9, YKR005C, FOX2, FPT1, YKR012C, MIC60, YKR018C, VPS51, ALY1, RQT4, RPC37, BCH2, SAP190, SET3, GMH1, SPO14, YKR033C, DAL80, CAF4, KAE1, GAP1,
YKR040C, YKR041W, UTH1, PLN1, YKR047W, NAP1, HFL1, MRS4, YSR3, TRM2, RPS21A, GLG1, TIF1, KTR2, CCP1, MET1, YKR070W, DRE2, YKR075C, ECM4, HBS1, TVP38, RPL40B, MLP1, ESL2,
UBP11, BAS1, SIR1, FLO10, GEX2, YLL067C, YLL066C, PAU18, AYT1, MHT1, GTT2, YLL059C, HSU1, JLP1, YCT1, YLL053C, AQY2, FRE6, COF1, LDB18, YBT1, RNP1, FPS1, SDH2, VPS13,
UBI4, PRP19, GRC3, IRC19, YLL032C, RRT7, ISA1, HSP104, POM33, SPA2, KNS1, COX19, PUF3, YEH1, PSR1, LMO1, ORC3, SFI1, DNM1, YLR001C, SSL1, PAM18, LOT6, GAT3, PML1,
POM34, PSR2, UBR2, SNF7, RPL15A, YLR030W, SMF3, PAU23, YLR046C, MLO50, IES3, SPT8, MNL2, SHM2, RPL22A, PER33, SND2, SPC3, MEF1, RPL10, FMP25, BOS1, SIC1, EMP46, EMP70,
ALT1, SUL2, NYV1, IOC2, KIN2, HRT3, CHA4, APC9, CDC45, YLR108C, AHP1, CCW12, CFT2, MSL5, SRN2, YLR123C, DCN1, CKI1, TIS11, NHA1, SLS1, DPH6, ACF2, RMP1, YLR149C-A,
YLR152C, ASP3-1, YLR156W, ASP3-2, ASP3-3, YLR161W, MAS1, SHH4, PUS5, SEC10, RPS31, UPS2, DPH5, IDP2, RFX1, YLR177W, TFS1, VTA1, SWI6, TOS4, YLR184W, SKG3, ATG26, MMR1, UPS1,
NMT1, YKE2, COQ9, HMX1, ENT2, SEC13, ATG38, CDC123, YLR217W, COA4, CCC1, UCC1, YLR225C, ADY4, ECM22, CDC42, BNA5, YLR232W, GPN3, CDD1, IRC20, RCK2, SYM1, YLR252W, CQD2,
NDL1, YLR255C, YLR257W, HSP60, LCB5, YPT6, NEJ1, DCS1, MCM5, YLR278C, YLR282C, ECI1, RPS30A, GUF1, SEC72, GSP1, YLR294C, ATP14, YLR297W, YHC1, ECM38, EXG1, HRI1, YLR302C, MET17,
IMH1, CDC25, ATG39, SPH1, BUD6, SFH1, VPS65, PEX30, RPL38, TMA10, REC102, CHS5, MID2, YLR334C, YLR338W, GAS2, YLR345W, DIC1, ORM2, NIT3, LUG1, TAL1, ATG33, VPS38, DCR2,
YLR365W, YLR366W, SSQ1, ELO3, PSY3, YLR379W, CTF3, NAM2, SMC6, REH1, RPS29A, STE23, CCW14, VPS33, SKI2, YLR402W, SFP1, BLS1, VIP1, CTR3, YLR415C, VPS36, TDA5, MAG2, YLR428C,
ATG23, CNA1, ECM30, DIF1, CAR2, LSM3, MRPL4, RPS1A, SIR3, ECM7, GMC2, NGK1, VMA6, HMG2, SST2, PDP3, YLR456W, GAB1, YLR463C, YLR465C, YML133C, COS3, YML131W, ERO1, MSC1,
RSC9, YML122C, NDI1, YML116W-A, ATR1, VAN1, TAF8, CTK3, BUL2, COQ5, ZDS2, YML108W, NUP188, CAC2, TSL1, YML099W-A, ARG81, TAF13, YML094C-A, RPM2, YML090W, YML089C, ALO1, YML082W, DUS1,
BET5, HMG1, FPR3, TCB3, DAK1, POB3, ITT1, ERV41, RPS1B, MFT1, NTE1, HUG1, CMP2, YML053C, SUR7, GAL80, GSF2, YML047W-A, PRM6, VPS71, YMD8, YML034C-A, SRC1, RAD52, NDC1,
RCF1, RPS17A, APT1, PPZ1, TAF11, TRM9, UBX2, RAD33, MIN4, YAP1, TRM12, YML003W, VRL1, AIM34, MVP1, ADI1, ANY1, YMR013W-A, SOK2, STB4, FMS1, MSS1, CSI1, EIS1, YMR031W-A,
ARP9, RCH1, IMP2, CCS1, SUB1, IOC4, NUP116, YMR052C-A, STB2, SEN15, ARG7, UBX4, NAT4, TVP18, ABF2, SDD2, YMR075C-A, VPS20, SEC14, ISF1, PDL32, VBA1, YTA12, YMR090W, SNZ1,
MTG1, YMR099C, SRT1, YMR103C, YPK2, PGM2, ILV2, MYO5, HFD1, SHH3, ASI1, YMR119W-A, NCW1, STO1, DLT1, POM152, JLP2, GID8, RIM11, YMR141C, RPL13B, TIF34, LDO16, IMP1, YIM2,
YIM1, NUP53, RIM13, YMR155W, AIM36, ATG16, HLJ1, INP2, MSS11, MME1, CEP3, ALD2, YMR173W-A, ECM5, MMT1, FPY1, CTL1, SGS1, SPG5, RPL36A, ICY1, YMR196W, VTI1, ROT1, RAD14,
INP1, YMR206W, HFA1, MGL2, DML1, EFR3, CEF1, FSH2, UBP8, MRE11, MRPL44, RNH1, BCH1, CUS1, ZRC1, RKR1, GTO3, HOR7, MLO1, GFD1, PET111, ROY1, TIF11, TPS3, YMR262W,
CUE1, PPA2, PRP24, URA10, RCE1, BUL1, DSK2, PRM15, ATR2, CAT8, GPI12, YKU70, NGL2, ABZ2, JNM1, YMR294W-A, GSR1, PRC1, UBP15, YMR304C-A, UPA2, PRE5, YMR315W, DIA1, YMR316C-A,
YMR316C-B, YMR317W, ADH6, FET4, ERR3, YRF1-6, YNL338W, THI12, AAD14, RPD3, PEX6, YNL324W, LEM3, KRE1, VNX1, HXT14, PHA2, ATP11, RFA2, SKP2, ZIM17, MCK1, MRPS18, TRF5, MON2,
PUS4, CAF40, CUS2, YNL285W, WSC2, HCH1, ERG24, PRM1, CAF120, MET2, YNL276C, BOR1, SEC2, ALP1, BSC4, LYP1, IST1, YIF1, POL2, ORC5, ATX1, GIS2, RTC4, TEX1, NRD1,
RAD50, MPA43, VPS75, CWC25, SUI1, SLA2, ATG2, ZWF1, LAP3, SIN4, JJJ1, SQS1, ATG4, POP1, ALG9, IES2, PEX17, RRG9, RTT106, SPS19, NNR1, GCR2, YNL198C, WHI3, YNL195C,
YNL194C, DUG3, SWT21, YNL184C, NPR1, TDA7, PSD1, YNL162W-A, NSG2, CUZ1, PGA2, MFA2, EAF7, KRE33, NRK1, MRP35, NCS2, DMA2, YNL115C, NOP15, INP52, POL1, MIC27, YNL092W, NST1,
END3, SAL1, SWS2, TOM7, FKH2, RPL9B, SUN4, MTQ1, GCD10, ARP5, YNL058C, OCA2, MSG5, COX5A, ALG11, LAP2, YNL043C, BOP3, YNL040W, BCL1, SIW14, SAM50, FAP1, HDA1, PBI2,
YNL011C, ASI3, MRP7, DOM34, RPC34, VPS27, ATG3, LRO1, CSE2, PHO91, ACC1, TIM23, ARE2, ATP23, YNR025C, CPR8, ALG12, SSK2, PPG1, ABZ1, SOL1, EGO4, ZRG17, FPK1, YNR048W,
MSO1, HOL1, BIO5, MNT4, FRE4, YNR061C, PUL4, YNR066C, BSC5, PDR18, YNR071C, MAN2, COS10, YOL166C, BDS1, PAU20, YOL160W, YOL159C-A, ENB1, IMA2, HXT11, YOL153C, YOL150C, PEX11, PSF3,
YOL134C, HRT1, ALR1, VPS68, RPL25, TRM13, HRP1, RPL18A, MCH4, YOL118C, RRI2, MSN1, PTH4, SKM1, MSB4, INO4, YOL106W, NDJ1, ITR2, TPT1, PKH2, YOL099C, SDD3, COQ3, TRM10,
SPO21, MSH2, MPD2, DUF1, MHF1, YOL085C, ATG34, ATG19, REX4, AVO1, YOL075C, DSC2, SDH5, NUF2, HST1, INP54, MET22, CRT10, APM4, ARG1, GPM3, THI20, PSH1, YOL050C, RRT8,
YOL046C, NTG2, PRE6, YOL036W, YOL035C, SIL1, MDM38, YOL024W, TOS7, TLG2, ESC8, CMK2, HTZ1, MDM12, COQ10, IZH2, ALG6, DNL4, TSR3, SLG1, YOR015W, PET127, YOR019W, HSP10, DDL1,
AHC1, HST3, STI1, CIN5, DFG16, CRS5, HMS1, EXO1, PEP12, CYC2, HIR2, CKB2, GLO4, CUE5, WHI2, IRC23, ETT1, YOR053W, VHS3, YOR055W, LPL1, CKA2, YOR062C, RPL3, CYT1,
MSA1, YOR072W, SGO1, UFE1, RTS2, BUD21, ATX2, OST3, YVC1, PTC5, RKI1, NUP1, CRC1, YOR102W, OST2, PIN2, YOR105W, LEU9, INP53, YOR111W, CEX1, AZF1, CIM1, TRS33, RPT5,
RTC5, RIO1, GCY1, YOR121C, PFY1, UBP2, IAH1, AFI1, ORT1, YOR131C, IRC14, IDH2, SIA1, YOR139C, THI80, MDM32, SPP2, MRPL23, ATG40, PDR5, SLP1, ISN1, PUP1, PNS1, DDP1,
SWT1, GAC1, DCI1, LAS17, RPS30B, FYV12, SER1, GSP2, YOR186W, TUF1, MSB1, SPR1, THI72, PEX27, TOA1, BFR1, MRM1, HIS3, YOR203W, PTP2, NPT1, MGM1, RUD3, YOR218C, RCN2,
MCT1, DSC3, YOR225W, HER1, RPL33B, HES1, YOR238W, ABP140, PUS7, SRL1, APC5, TUM1, SEC63, TRE2, RPT4, DSE3, RBL2, PNT1, YOR268C, PAC1, YTM1, TPO4, YOR277C, HEM4, RFM1,
YOR283W, HUA2, RDL1, MPD1, YOR289W, SNF2, YOR292C, RPS10A, YOR296W, TIM18, MBF1, BUD7, YOR302W, CPA1, RRG7, DGK1, SPS4, COT1, FAA1, GNT1, LDB19, PRO2, YOR325W, SNC2, VMA4,
YOR333C, KRE5, YOR338W, YOR343C, TYE7, YOR345C, PUT4, CIN1, MNE1, MEK1, TFB6, SNX3, VTS1, PRE10, PIP2, YOR365C, RAD17, NDD1, NUD1, ALD4, YOR376W, YOR379C, FRE5, YOR385W, PHR1,
YOR387C, FDH1, FEX1, HSP33, YOR392W, ERR1, PAU21, YRF1-7, HSP32, FEX2, YPL277C, MDL2, DIP5, YPL264C, KEL3, FUM1, YPL261C, CUB1, THI21, BBP1, VIK1, GYP5, GAL4, YPL247C, RBD2,
HUT1, SRP68, IQG1, CIN2, HSP82, YPL238C, VMA11, NSL1, FAS2, USV1, YPL229W, CET1, ALG5, NEW1, CHP1, MMT2, GRE1, FLC1, PCL8, BMS1, LEA1, PGC1, YPL205C, AFT2, CSM4,
YPL197C, OXR1, RSA1, MIY2, NAB3, GUP2, POS5, UIP4, YPL185W, RTC6, YPL182C, CTI6, PPQ1, CBC2, CUP9, SPT14, MRPL40, COX10, OYE3, DAP1, MRX4, ATG29, SET6, MLH3, SVS1,
YPL162C, BEM4, CDC60, AIM44, PRM4, PEP4, PRP46, YPL150W, ATG5, PXA1, POC4, FRK1, MKK2, UME1, COX11, RPL5, SPO19, TBF1, KAP120, SPC29, RNY1, MEI5, VPS30, DBP1, MRP51,
HOS3, PEX25, GDE1, CQD1, YPL108W, SYH1, YPL102C, MGR2, EEB1, GLR1, RLM1, YPL088W, YDC1, BRO1, SEN54, MOT1, GCR1, YTA6, RGL1, CWC27, ALD6, SUR1, LEE1, OAZ1, ARL3,
MNN9, CAM1, VPS16, YPL044C, MRX11, YPL039W, SRL4, PHO85, ERG10, RAD1, ULP1, SWI1, HST2, CIP1, MRPS16, RQC2, CHL1, TFC8, NCR1, LSP1, ULA1, SNF8, HAT1, PDH1, YPR003C,
HAL1, ICL2, MRX21, CMR3, DSS4, SDD4, EAF3, CCL1, YPR027C, YOP1, APL4, CSR2, TIP41, PUF2, THP3, MCM16, TAH18, ATG11, YPR050C, NHP6A, SEC8, TFB4, YMC1, YPR059C, JID1,
YPR063C, YPR064W, ROX1, UBA3, ISA2, HOS1, SPE3, MED1, NOT5, YPR078C, MRL1, DIB1, SRP54, YPR089W, RDS3, SYT1, LEC1, TMH18, MRPL51, SNT309, FHL1, YTH1, RPN7, GLD1, RRG8,
HOB2, CLB2, YPR123C, CTR1, YLH47, YPR126C, YPR127W, YPR130C, NAT3, MSS18, CTF4, RRP9, YPR142C, NOC4, NCE102, SUE1, MAY24, PIN3, NCA2, TPO3, CUR1, MRP2, JIP5, YPR170C, BSP1,
YPR172W, VPS4, CSA1, DPB2, YPR177C, HDA3, SEC23, DPM1, ATG13, RPO26, MLC2, HPA2, YPR195C, SGE1, ARR2, ARR3, YPR202W, YPR203W, AI1, BI3, OLI1, Q0142, Q0143, SCEI, Q0297,
BDH1, CNE1, YAL056C-A, GPB2, PEX22, FLC2, OAF1, BOL3, BOL1, PTA1, YAL042C-A, ERV46, CDC24, CLN3, CYC3, FUN12, YAL034C-B, MTW1, FUN19, POP5, GIP4, MYO4, FRT2, FUN26, ATS1,
PSK1, MDM10, ERP2, YAL004W, NUP60, RFA1, PAU7, DFP1, DFP2, YAR068W, YAR069C, YAR070C, PHO11, YBL112C, PAU9, YBL108W, MIX23, SRO77, PKC1, SEA4, RTG3, ECM21, ATP1, BNA4, YBL094C,
SCS22, MRP21, HOI1, BOI1, CDC27, YBL083C, PET112, ATG8, YBL077W, SSA3, AAR2, YBL073W, PRS4, SEF1, YBL065W, PRX1, KIP1, YBL062W, SKT5, IAI11, PTH2, PTC3, TOD6, SEC17, MOH1,
RRT1, ECM13, PRE7, ERD2, MRPL16, YBL036C, POL12, HEK2, YBL029C-A, YBL028C, LSM2, RRN10, RFT1, APN2, PEP1, YBL012C, SCT1, HIR1, LDB7, NTH2, RER2, GPI18, RCR1, FLR1, HHF1,
HHT1, IPP1, YBR012C, YBR013C, GRX7, MNN2, GAL7, GAL10, CHS3, SCO2, OLA1, YBR032W, PDX3, CSG2, SCO1, CST26, QDR3, TCM62, GIP1, ZTA1, FMP23, REG2, YBR053C, YRO2, AKL1,
ECM2, NRG2, TIP1, ALG14, YBR071W, HSP26, PFF1, ECM33, RPG1, SEC18, SPT7, RPL19A, RFC5, KHA1, TOK1, DPB11, ARG3, ALY2, ARP4, PRY1, APQ13, SMC3, ARG2, YJL070C, YJL068C,
MPM1, MRPL8, YHC3, ZAP1, LOG1, PEP8, YJL052C-A, RTT101, AIM22, SDH9, GYP6, YJL043W, MHP1, NUP192, LOH1, SNX4, TAD2, HCA4, ECM19, NFT1, YLL017W, SDC25, YPR204W, YBR219C, YCL019W,
YDR034C-D, YDR034C-C, YDR098C-B, YDR170W-A, YDR210C-C, CSH1, YDR365W-B, LYS20, YER160C, IMP21, YER053C-A, YER138C, YER159C-A, YGR027W-B, YGR038C-A, YGR038C-B, YAR010C, YGR109W-B, YGR109W-A, YHL009W-B, YIL171W, YJR028W, HSK3, YLR157C-A, YLR227W-B,
YLR227W-A, ERI1, YML039W, YMR045C, YNL284C-A, YNL284C-B, YOL103W-A, HXT12, MIP6, YOR142W-B, YOR142W-A, YOR192C-A, YOR343W-B, YOR343W-A, YRF1-8, YPL257W-A, YPR137C-B, YPR137C-A, YPR158W-A, YBL005W-A, YBL101W-B, YCL020W, YGR161W-B, YHR214C-C, YLR410W-B,
YML045W-A, YMR046C, YMR051C, YPR158W-B, YIL082W, YLR154W-A

Microarray analysis - WT vs TF Deletion (indirect evidence; Salin 2008, PMID 18627600). Strain BY4742. Condition: Grown in YPD medium at 30 ºC to and A600 of 0.5. Sodium selenite (1 mM) treatment for 60 min. Transcription factor gene deletion. Genes positively regulated (2335):
PAU8, FLO9, YBR089W, NHP6B, YBR090C, YBR096W, VPS15, YBR099C, EXO84, VID24, IML3, CMD1, YSA1, RAD16, LYS2, TKL2, CBP6, MRPL36, TPS1, ATG14, SHE3, HSL7, YBR137W, YBR138C, ATG42,
YSW1, ARA1, APD1, SPP381, TOS1, EXO5, ARL1, PEX32, UMP1, YBR174C, SWD3, EHT1, YBR178W, FZO1, DTR1, YPC1, MBA1, YBR190W, RPL21A, YBR191W-A, RIM2, MED8, AIM4, KTR4, BEM1,
DER1, COS111, FTH1, ERV15, AME1, NGR1, HPC2, YBP1, ATG12, PDB1, TDP1, OM14, PBP2, DAD3, VVS1, YBR242W, ALG7, ARO4, SPO23, TRS20, RCF3, RIB5, POP4, SHG1, SHM1,
SDH8, BIT2, HSM3, UBX7, CHK1, PPS1, DPB3, SAF1, MRPL27, YBR284W, HAB1, APE3, YBR287W, SNF5, BSD2, CTP1, SUL1, PCA1, PHO89, MAL33, PAU24, COS2, VBA3, YCL068C, HMLALPHA2,
HMLALPHA1, YCL065W, MIC10, PEX34, KAR4, PBN1, POF1, EMC1, PDI1, YCL041C, YCL042W, GLK1, GID7, MXR2, STE50, FUS1, FRM2, KCC4, YCL021W-A, SGF29, ILV6, STP22, PGS1, RER1, YCL001W-A,
YCL001W-B, MRPL32, YCP4, DFP3, SAT4, ADP1, PGK1, HTL1, HSP30, YCR023C, BUD5, MATALPHA1, YCR041W, TAF2, ARE1, CTR86, YIH1, TVS1, YCR064C, RAD18, ATG15, IMG2, SOL2, ERS1, FUB1,
PTC6, SRB8, AHC2, KIN82, MSH3, EMA35, YCR102C, YCR102W-A, PAU3, ADH7, YDL247W-A, HXT15, THI13, GUD1, AIM6, PHO13, YPD1, GYP7, BRE4, PTP1, WHI4, FMP45, YDL211C, GLE1, HEM3,
RTN2, YDL199C, GGC1, ASF2, UFD2, YDL185C-A, VMA1, MRX19, INH1, AIT1, GID12, UGA3, FAP7, CDC36, CDC9, ENT1, YDL159W-A, NOP14, RPN5, LDB17, BPL1, RGT2, ARF2, PPH21, SRF1,
CDC53, STF1, VCX1, CDC48, SNA4, HEM25, YDL118W, YDL109C, KIN28, QRI7, QRI1, DUN1, GET3, RPN6, YDL094C, UBX3, RAM1, NUR1, YDL086W, YDL085C-A, THI3, MRK1, MDH3, VAM6, RXT3,
YET3, CBS1, YDL068W, UBC9, SYO1, YDL062W, USO1, MCH1, PBP4, SLC1, KNH1, NPC2, MRP10, MTF2, PRP11, YDL041W, BSC1, GPR1, PRP9, MRX9, YDL023C, GPM2, RPN4, ERP3, YDL012C,
YDL009C, APC11, RPT2, MED2, MCD1, NHP10, NTH1, YRB1, MAF1, YDR010C, PSF1, DAD1, FAL1, PST2, LYS14, CPP3, ENA2, ENA1, RSM10, NRG1, HEM13, DET1, DBF4, EMC10, TGL2,
UBC5, YDR061W, LCB2, AIM7, OCA6, DOA4, IPT1, TPS2, PET100, RRP8, RRP1, SLU7, ILT1, UBC13, YDR095C, GRX3, TVP15, TMS1, ARP10, TRS85, YDR112W, PDS1, MRX14, MRPL1, TMA64,
DPB4, YDR124W, MTC5, YDR131C, MRX16, YDR133C, CCW22, RGP1, PEX7, SAN1, TAF12, EKI1, NUM1, YDR154C, HOM2, SSY1, SEC1, TAF10, STB3, HMO1, SDH4, CDC1, CAB5, YDR199W, VPS64,
RAV2, MSC2, EBS1, MSS4, GCD6, TCP1, UPC2, AHA1, ADR1, RAD9, GTB1, SIR4, YDR230W, COX20, FMN1, MRPL7, SNU56, AMD2, MNN10, TRS23, VHS1, YDR248C, PAM1, RKM4, HSP78,
YAP6, DIN7, AKR1, PEX10, HEL2, CIA1, MSW1, CCC2, YDR271C, GLO2, YDR274C, TLD1, PMP3, MRX10, DPP1, ZIP1, MGP12, NSE3, YDR290W, DPL1, HDA2, MHR1, GPI11, HNT2, PFU1,
SRB7, TFB1, SSF2, RAD34, OMS1, HIM1, MCM21, MRPL35, YDR327W, SKP1, UBX5, GPI8, IRC3, SWR1, MSN5, MRX8, MRPS28, HXT7, HXT6, YDR344C, HXT3, SBE2, TRR1, GGA1, SEM1,
ESF1, CTS2, FRQ1, BCS1, ARH1, ATP17, SDH6, ARO10, NKP1, EFT2, CIN10, RVS167, IAT4, SPT3, SHE9, RPT3, DIT1, RPB7, MRP20, TRS120, ADE8, DFM1, YDR413C, HKR1, ARO80,
CAD1, RPN9, CYM1, PPM1, GPI19, THI74, LRS4, YDR444W, YDR445C, PPN1, TSA2, GUK1, MRPL28, STP1, PKH3, TLG1, JIP4, PEX29, VPS52, SLD5, MZM1, PSP1, YDR509W, EMI1, SLF1,
EMI2, SPS1, APA2, YDR535C, STL1, PAD1, YDR541C, PAU10, YRF1-1, YEL075W-A, YEL074W, DLD3, YEL068C, YEL067C, SIT1, AVT2, HAT2, AFG1, RML2, PAU2, GDA1, YEF1, CYC7, RAD23, ANP1,
UTR5, SPF1, ECM10, VMA3, YEL023C, URA3, TIM9, MMS21, EAF5, NPP2, GLC3, GCN4, YEL008W, MIT1, VAB2, YEA4, WBP1, IRC22, MNN1, TMA20, SEC3, NTF2, YER010C, PRP22, FAA2,
BIM1, AFG3, SPC25, SBH2, RPN3, SRB4, GAL83, CHZ1, YPT31, ZRG8, EDC2, PHM8, HVG1, GLN3, YEN1, ERG28, ACA1, SPO73, ISD11, PIC2, HIS1, PET117, GPP2, THO1, RRT13,
RGI1, ARG56, YOS1, PTP3, ICP55, AIM9, GET2, LDM1, AIM10, SBH1, PTC2, YER091C-A, IES5, TSC11, PUP3, RAD51, SHC1, YER097W, PRS2, UBC6, AST2, MAM1, GLE2, FLO8, AVT6,
YER119C-A, SCS2, YCK3, RSP5, GDI1, RTR1, MAG1, DDI1, UBP5, SCC4, YER158C, SPT2, RAD4, GCG1, CCA1, ADK2, GRX4, BMH1, DMC1, ISC10, YER187W, YER188W, YFL068W, YFL067W, YFL066C,
YFL065C, YFL063W, COS4, AAD16, AGP3, AQY3, DAK2, YFL051C, ALR2, SWP82, OTU1, LAM5, FET5, RPL22B, MIL1, HAC1, GYP8, EPL1, GAT1, LPD1, GNA1, MDJ1, HSP12, IES1, HXT10,
AUA1, WWM1, CDC4, BLM10, SPB4, YPI1, RPN11, CMK1, YFR018C, LSB3, HIS2, ECO1, MET10, RRT5, CDC26, OSW7, IRC6, DUG1, MRX20, KGD4, PRE4, HXK1, YFR054C, IRC7, YGL260W,
VEL1, FZF1, RTG2, RMR1, ZIP2, DOC1, YGL239C, CSE1, HAP2, SEC15, TAN1, EMC4, SAP4, OST5, MTC3, SDT1, NIF3, YGL218W, CLG1, SKI8, YPT32, SIP2, YGL204C, ARO8, MCM6,
EMP24, YIP4, GCN1, IME4, RPS26A, MND1, YGL182C, MPT5, YGL177W, SPO74, HUR1, PMR1, CUP2, RAD54, AIM14, AMS1, PEX14, YGL152C, NUT1, INO80, RPL9A, ROG1, HUL5, YGL132W, CEG1,
RSM23, CWC23, SCS3, MET13, MON1, COQ8, YGL114W, RMD9, USE1, TOS8, VPS45, LIF1, YGL088W, SCY1, MIY3, YGL081W, KXD1, MPS2, YGL074C, AFT1, RPB9, SGF73, ALG2, PYC1, DUO1,
RAD6, ERV14, YGL052W, MST27, RIM8, DST1, HEM2, OCH1, PNC1, VIR1, HOP2, TRP5, YGL024W, PIB2, ALK1, ATE1, BIL2, PDR1, ERG4, SCL1, PMC1, COG7, RPN14, ERP6, TFG2,
PRP18, ECT1, STF2, SEC9, MSB2, YGR018C, DPC29, MTL1, YGR026W, MSP1, GSC2, CAX4, ACB1, YGR039W, MTE1, NQM1, RME1, UFD1, YGR051C, MUP1, RSC1, SPR3, COX18, VHT1, GID10,
YGR079W, TOM20, MRP13, PIL1, PDC6, CTT1, NNF2, RRP46, PCP1, GTF1, SRB5, VMA21, VOA1, YGR107W, CLB6, CLD1, SHY1, YGR115C, YGR117C, RPS23A, COG2, YGR122W, VSB1, SYF2, YGR130C,
FHN1, PEX4, CAF130, LSB1, YGR139W, VPS62, BTN2, SKN1, THI4, ECL1, NAT2, CCM1, PTI1, RTS3, PUS6, PSD2, MSM1, YIP1, CBP4, YGR176W, PBP1, RNR4, TIM13, PDX1, XKS1,
YGR201C, PCT1, TDA10, MVB12, SER2, TRX2, RTA1, GPI1, CRM1, AZR1, YGR226C, DIE2, SMI1, BNS1, YGR237C, YAP1802, YGR242W, LSC2, CPD1, RIE1, PUP2, COQ6, MTM1, RAD2, BUD32,
SAY1, YGR266W, HUA1, YTA7, SLH1, YGR273C, RTT102, RNH70, BGL2, ERV29, MAL12, PAU12, COS6, YRF1-3, YHL049C, COS8, ARN2, PAU13, PXP3, DFP4, ECM34, ARN1, MUP3, VMR1, ECM29,
WSC4, RIM4, AIM17, YLF2, YHL008C, SOD2, RPL27A, VPS29, SPO13, YSC84, ARG4, MAS2, THR1, DAP2, YHI9, SLT2, YHR033W, PIH1, NEL1, BRL1, DOG2, DOG1, CUP1-1, YHR054C, CUP1-2,
PAN5, PCL5, ERG7, PTC7, LAM4, LRP1, STE12, RTC3, YNG2, MSR1, AHT1, YHR095W, HXT5, SFB3, TRA1, KIC1, TRR2, CTM1, ERP5, UBA4, YHR112C, BZZ1, TOM71, ORC6, MSH1,
YHR125W, YHS7, ECM14, SPL2, ARO9, YHR138C, SPS100, YHR139C-A, DCD1, CRP1, PEX28, MTC6, REC104, KEL1, TDA11, MPC2, PRP8, MTG2, ATG7, CTR2, STB5, SSP1, KOG1, GPI16, PTH1,
ERG9, LNP1, MDM31, UTP9, AIM18, AIM46, SMN1, CRG1, FLO5, YHR212C, YHR213W, YHR214W-A, YHR217C, YHR218W, PAU14, YIL175W, VTH1, IMA3, YIL168W, SOA1, SMU2, COA1, UBP7, GUT2, RRD1,
VPR1, SLN1, PAN6, SSL2, CCT2, REV7, OM45, VHS2, TAO3, MET18, AYR1, QDR1, COX5B, YIL108W, PFK26, SHQ1, YIL102C, XBP1, FYV10, BMT5, PRK1, AIM19, CAB2, SEC28, RPN2,
HOP1, MAM33, SEC6, RNR3, YIL059C, VHR1, YIL055C, MMF1, NEO1, PRM2, CST6, BCY1, YIL028W, RPB3, RPL2B, VID28, SNL1, BAR1, YIL012W, FAA3, NAS2, EPS1, BET1, INP51, AIM21,
PAN1, PRI1, MSL1, SQT1, GAT4, MET28, YIR020C, MRS1, SEC11, DAL81, MND2, DAL1, DAL2, DAL7, MGA2, IRC24, HYR1, YPS6, PAU15, YIR042C, YIR043C, YJL225C, VTH2, HXT9, YJL218W,
YJL215C, YJL213W, NCE101, RCY1, ECM25, MBB1, UBP12, SOP4, ATP12, ATG27, RPL17B, SWI3, KRE9, TOH1, YJL169W, HAL5, YJL163C, JJJ2, PIR5, HSP150, CIS3, FAR1, YJL156W-A, VPS35, INO1,
RPA34, SMT1, SFH5, ROQ1, TIM17, YAK1, RPB4, GLG2, PBS2, YJL127W-A, NIT2, PHO86, ASF1, MDV1, CCT7, GSM1, BCK1, RRN7, APS3, YJL022W, YJL015C, CCT3, MAD3, YJL012C-A, RPC17,
YJL009W, COX16, OST1, AVT1, MHO1, MET3, CAL4, GPI14, YJR015W, ESS1, BNA1, RAV1, PET191, MLO127, POL32, VPS55, SSC1, ANB1, CYC1, ISY1, BFA1, KCH1, HIT1, CDC8, APS2,
PTK2, NTA1, HOC1, AIM24, YJR084W, TMH11, STE18, EMC2, BIR1, FIP1, AIM25, SOD1, ECM27, ABM1, CPA2, NNF1, RSM7, YJR114W, IBA57, YJR124C, ENT3, MNS1, MCM22, PMT4, MGM101,
YJR146W, HMS2, BAT2, YJR149W, DAL5, YJR154W, AAD10, THI11, YJR157W, SOR1, PAU16, YKL223W, SRY1, OXP1, TRP3, STE6, CBT1, TOR2, MIA40, ACP1, HYM1, PXA2, SPE1, STE3, ZRT3,
TPO5, SNU114, YKL162C, ELF1, SRP102, GPM1, RPT1, LTV1, MRP8, YKL136W, APL2, OCT1, RCI50, MYO3, PGM1, YKL123W, SRP21, DGR2, VPH2, YKL118W, SBA1, RAD27, YKL111C, SLD2, YKL106C-A,
AAT1, SEG2, GFA1, APE1, YPF1, YKL097C, CWP1, YJU3, BUD2, YKL091C, CYT2, HOT13, YKL083W, PSG1, YKL076C, MUD2, STB6, OSI1, YNK1, YKL066W, MNR2, YKL063C, MPE1, NUP120, DEF1,
ASK1, PTM1, AIM26, YKL036C, UGP1, YKL033W-A, YKL030W, GPX1, SPT23, HCS1, PUT3, CCE1, ECM9, FOX2, TOF2, FPT1, PRY2, MIC60, HEL1, YKR018C, ALY1, BCH2, SAP190, SET3, GMH1,
SPO14, YKR033C, CAF4, GAP1, YKR040C, UTH1, PLN1, YKR047W, TRK2, HFL1, MRS4, GLG1, DRE2, AIM29, YKR075C, ECM4, MSA2, HBS1, PRP16, PTR2, RPL40B, MLP1, ESL2, PCK1, SKG1,
SIR1, VBA5, GEX2, YLL067C, YLL066C, PAU18, MHT1, GTT2, YLL059C, HSU1, JLP1, YLL056C, YCT1, YLL054C, AQY2, FRE6, YBT1, RNP1, SDH2, UBI4, YLL037W, RRT7, TPO1, HSP104, PAU17,
POM33, KNS1, BPT1, PUF3, YEH1, PSR1, SFI1, DNM1, YLR001C, SSL1, TEN1, LOT6, YLR012C, GAT3, PML1, POM34, PSR2, YEH2, UBR2, SNF7, SMF3, PAU23, COX12, AFB1, MNL2,
SHM2, PER33, SND2, SPC3, PET309, LAM6, YLR076C, FMP25, EMP46, EMP70, ALT1, SUL2, NYV1, HRT3, ICT1, MIM2, APC9, CDC45, YLR108C, AHP1, CCW12, CFT2, CLF1, TML25, SRN2,
PDC5, TIS11, RKM5, YLR149C-A, STM1, YLR152C, YLR156W, ASP3-2, YLR161W, MAS1, SHH4, SEC10, RPS31, UPS2, YLR169W, IDP2, RFX1, YLR177W, TFS1, SWI6, YLR184W, ATG26, HCR1, NCW2, NMT1,
YKE2, MSS51, HMX1, SEC13, CLB4, ATG38, CPR6, COA4, MSC3, CCC1, UCC1, ADY4, BNA5, EST1, TOP3, THI7, VPS34, CDD1, IRC20, RCK2, SSP120, SYM1, YLR252W, CQD2, YLR257W,
